glycogen metabolism in an organism that the file does not name
Subsystem of OptFlux repository model iSR432, a genome-scale metabolic model of an organism that the file does not name. It holds 4 reactions.

- 1 4 alpha D Glucosyl n C6H12O6 -> Glycogen C6H10O5 + H2O in the cytosol. _1,4-alpha-glucanbranchingenzyme (EC 2.4.1.18), no gene assigned.
- Glycogen C6H10O5 + Phosphate -> D-Glucose 1-phosphate in the cytosol. glycogenphosphorylase (EC 2.4.1.1), no gene assigned.
- ATP C10H12N5O13P3 + D-Glucose 1-phosphate + H+ -> ADPglucose C16H23N5O15P2 + Diphosphate in the cytosol. glucose-1-phosphateadenylyltransferase (EC 2.7.7.27), no gene assigned.
- ADPglucose C16H23N5O15P2 -> ADP C10H12N5O10P2 + Glycogen C6H10O5 + H+ in the cytosol. glycogensynthase(ADPGlc) (EC 2.4.1.21), no gene assigned.